Pathway figure: MAPK signalling pathway
Paper: Investigation of anti-cancer mechanisms by comparative analysis of naked mole rat and rat. Zhiyuan Yang, et al. BMC Syst Biol. 2013;7(Suppl 2):S5-S5. PMC3852044, F3
Candidate Homo sapiens genes, from OCR of the figure and alias matching: BDNF, BAP1, ELK1, GRB2, RAN, SRF, MOS, FLNA, TNF, TRAF2, FAS, DAXX, MAX, MEF2C, CD14, TAB2, TRAF6, NLK

Caption: MAPK signalling pathway. See Figure 2 legend for the definitions of different colours. In this pathway, many important cancer-related genes, such as Hras1, Mkk7 and Prak, were lost.
